3,4-epoxy-1-butene
Homo sapiens, Comparative Toxicogenomics Database, MeSH C024370

3,4-epoxy-1-butene results in decreased activity of protein:
- CYP2E1 (PMID 24561005)

Interactions in context:
- GSTT1 protein results in decreased susceptibility to 3,4-epoxy-1-butene (PMID 32237725)
- GSTT1 protein results in increased metabolism of 3,4-epoxy-1-butene (PMID 32237725)
- GSTT1 protein results in increased secretion of 3,4-epoxy-1-butene metabolite (PMID 32237725)

Effects on cell and tissue processes:
- 3,4-epoxy-1-butene results in increased apoptotic process, in B-Lymphocytes, Cell Line (PMID 32237725)
- GSTT1 protein inhibits the reaction [3,4-epoxy-1-butene results in increased apoptotic process], in B-Lymphocytes, Cell Line (PMID 32237725)
- [GSTT1 protein results in increased cellular detoxification] which results in increased metabolism of 3,4-epoxy-1-butene, in B-Lymphocytes, Cell Line (PMID 32237725)
- [[GSTT1 protein results in increased cellular detoxification] which results in increased metabolism of 3,4-epoxy-1-butene] which results in increased secretion of 3,4-epoxy-1-butene, in B-Lymphocytes, Cell Line (PMID 32237725)
- [GSTT1 protein results in increased metabolism of 3,4-epoxy-1-butene] which results in increased glutathione derivative biosynthetic process, in B-Lymphocytes, Cell Line (PMID 32237725)
